Cilia and cilia-associated proteins in cancer
Cilia and cilia-associated proteins in cancer. Tamina Seeger-Nukpezah, et al. Drug Discov Today Dis Mech. ;10(3-4):e135-e142. PMC4073101, F3

Inactivation of VHL in RCC cells triggers a cascade of signaling and HIFα-dependent transcription that promote tumor growth cell autonomously, and by influencing angiogenesis in adjacent endothelial cells. Drugs currently approved in the therapy of RCC interfere with the downstream effectors of HIFα, including VEGF (bevacizumab), receptor tyrosine kinases (RTKs) like VEGFR and PDGFR (sunitinib, sorafenib, pazopanib, axitinib), and the m-TOR pathway (temsirolimus, everolimus). Ongoing preclinical studies suggest further potential targets with some of them overlapping with the potential targets in the treatment of ciliopathies such as polycystic kidney disease (green). These targets include mTOR, SRC, STAT and the RAS/RAF/MEK/ERK pathway. VEGF(R), vascular endothelial growth factor (receptor); PDGF(R), platelet derived growth factor (receptor); IGF(R), insulin-like growth factor (receptor); ANG-4, angiopoetin-4; TGFα, transforming growth factor alpha; JMJD1A/JMJD2B, jumonji domain-containing protein 1A/2B; JARID1B, lysine-specific demethylase 5B; LDH, lactate dehydrogenase A chain; c-MET, hepatocyte growth factor receptor; ROR2, RTK-like orphan receptor 2; MMP2, matrix metalloproteinase-2; IL6R, interleukin-6 receptor; STAT3, signal transducer and activator of transcription 3; HGF, hepatocyte growth factor; EGFR, epidermal growth factor receptor; TIE2, Tyrosine-protein kinase receptor-2; PI3K, phosphatidylinositol 3-kinase; MEK, mitogen-activated protein kinase kinase 1; ERK, extracellular-regulated kinase; PLCγ phospholipase C-gamma; NO, nitric oxide; PKC, protein kinase C.

Text mining of the figure suggests these Homo sapiens genes: MTOR, TGFA, AURKA, NEDD9, VHL, ROR2, MMP2, STAT3, LDHA, CCND1, EGFR, HGF, SRC
